MNXR175651: Clostridium oedematiens beta- and gamma-toxins

Reaction: Lecithin + H2O = DIACYLGLYCEROL + H(+) + phosphocholine
Mass and charge balanced.
Compounds:
- Lecithin (MNXM1107699; seedM:cpd11624), C10H18NO8P*2, charge 0, SMILES [*]C(=O)OCC(COP(=O)([O-])OCC[N+](C)(C)C)OC([*])=O
- H2O (WATER; mnx:WATER), H2O, charge 0, SMILES [H]O[H]
- DIACYLGLYCEROL (MNXM1108365; seedM:cpd26855), C5H6O5*2, charge 0, SMILES [*]C(=O)OCC(CO)OC([*])=O
- H(+) (MNXM1; mnx:PROTON), H, charge 1, SMILES [H+]
- phosphocholine (MNXM229; chebi:295975), C5H13NO4P, charge -1, SMILES C[N+](C)(C)CCOP(=O)([O-])[O-]
EC numbers: 3.1.4.3 (phospholipase C)

The same reaction in each source database:
- ModelSEED rxn20590 (Clostridium oedematiens beta- and gamma-toxins; Clostridium welchii alpha-toxin; PHOSPHOLIPASE-C-RXN.c; alpha-toxin; heat-labile hemolysin; lecithinase C; lipophosphodiesterase C; lipophosphodiesterase I; phosphatidase C; phosphatidylcholine cholinephosphohydrolase; phospholipase C): H2O + Lecithin = H+ + Phosphocholine + DIACYLGLYCEROL
- ModelSEED rxn20591 (Clostridium oedematiens beta- and gamma-toxins; Clostridium welchii alpha-toxin; PHOSPHOLIPASE-C-RXN.e; alpha-toxin; heat-labile hemolysin; lecithinase C; lipophosphodiesterase C; lipophosphodiesterase I; phosphatidase C; phosphatidylcholine cholinephosphohydrolase; phospholipase C): H2O + Lecithin = H+ + Phosphocholine + DIACYLGLYCEROL
